# VEA_000881 regulon

Organism: Vibrio vulnificus CMCP6
Source: RegPrecise 3
Regulator type: Transcription factor
Size: 1 genes in 1 operons
Method: comparative genomics reconstruction; positions are relative to the first gene's start codon

Regulated operons:
Operon PF00892
  Site: ATCTGTACCCA-(13)-AACTGTCTCTT-(8)-TTCTGTACCCA at -99 (score 15.6)
  PF00892 (VV21402): Permeases of the drug/metabolite transporter (DMT) superfamily

Biological process: Metabolite transport
Regulator family: GntR/MocR
Regulator locus tag: VV21401
Regulog: VEA_000881 - Vibrionales
